Drug: Piroximone (USAN)
KEGG drug D05514

Properties
- Formula: C11H11N3O2
- Exact mass: 217.0851
- Mol weight: 217.22

Efficacy
- Cardiotonic

Targets
- PDE3

Pathways of the targets
- cGMP-PKG signaling pathway (hsa04022)
- cAMP signaling pathway (hsa04024)

Classification
- Target-based classification of drugs > Enzymes > Hydrolases (EC3) > Phosphodiesterases > PDE3

Cross-references
- CAS: 84490-12-0
- PubChem: 47207183
- ChEBI: 230602
- LigandBox: D05514
- NIKKAJI: J22.995D
